Curated chemical-gene interactions, Comparative Toxicogenomics Database
Organism: Bos taurus

Effects on cell and tissue processes:
- the compound results in decreased phosphate ion transmembrane transport, in Cartilage, Articular, Chondrocytes, Cells, Cultured (PMID 17595520)

Compound: Phosphonoacetic Acid (MeSH D010746)
